# Testosterone Propionate
Organism: Homo sapiens

Receptors in cell-cell communication lists:
- AR (Androgen receptor): listed by MetaLinksDB; metabolite activation; metabolite binding; score 997
- ESR1 (Estrogen receptor): listed by MetaLinksDB; metabolite binding; score 399
- ESR2 (Estrogen receptor beta): listed by MetaLinksDB; metabolite binding; score 310
- ESRRA (Steroid hormone receptor ERR1): listed by MetaLinksDB; metabolite binding; score 310
- ESRRB (Steroid hormone receptor ERR2): listed by MetaLinksDB; metabolite binding; score 310
- ESRRG (Estrogen-related receptor gamma): listed by MetaLinksDB; metabolite binding; score 310
- NR0B1 (Nuclear receptor subfamily 0 group B member 1): listed by MetaLinksDB; metabolite binding; score 310
- NR0B2 (Nuclear receptor subfamily 0 group B member 2): listed by MetaLinksDB; metabolite binding; score 310
- NR1H2 (Oxysterols receptor LXR-beta): listed by MetaLinksDB; metabolite binding; score 310
- NR1H3 (Oxysterols receptor LXR-alpha): listed by MetaLinksDB; metabolite binding; score 310
- NR1H4 (Bile acid receptor): listed by MetaLinksDB; metabolite binding; score 310
- NR1I2 (Nuclear receptor subfamily 1 group I member 2): listed by MetaLinksDB; metabolite binding; score 387
- NR1I3 (Nuclear receptor subfamily 1 group I member 3): listed by MetaLinksDB; metabolite binding; score 521
- NR2C1 (Nuclear receptor subfamily 2 group C member 1): listed by MetaLinksDB; metabolite binding; score 310
- NR2C2 (Nuclear receptor subfamily 2 group C member 2): listed by MetaLinksDB; metabolite binding; score 310
- NR2E1 (Nuclear receptor subfamily 2 group E member 1): listed by MetaLinksDB; metabolite binding; score 310
- NR2F1 (COUP transcription factor 1): listed by MetaLinksDB; metabolite binding; score 310
- NR2F2 (COUP transcription factor 2): listed by MetaLinksDB; metabolite binding; score 310
- NR2F6 (Nuclear receptor subfamily 2 group F member 6): listed by MetaLinksDB; metabolite binding; score 310
- NR3C1 (Glucocorticoid receptor): listed by MetaLinksDB; metabolite binding; score 310
- NR3C2 (Mineralocorticoid receptor): listed by MetaLinksDB; metabolite binding; score 310
- NR6A1 (Nuclear receptor subfamily 6 group A member 1): listed by MetaLinksDB; metabolite binding; score 310
- PGR (Progesterone receptor): listed by MetaLinksDB; metabolite binding; score 428
- PPARD (Peroxisome proliferator-activated receptor delta): listed by MetaLinksDB; metabolite binding; score 310
- PPARG (Peroxisome proliferator-activated receptor gamma): listed by MetaLinksDB; metabolite binding; score 376
- RARA (Retinoic acid receptor alpha): listed by MetaLinksDB; metabolite binding; score 310
- RARB (Retinoic acid receptor beta): listed by MetaLinksDB; metabolite binding; score 310
- RARG (Retinoic acid receptor gamma): listed by MetaLinksDB; metabolite binding; score 310
- RXRA (Retinoic acid receptor RXR-alpha): listed by MetaLinksDB; metabolite binding; score 310
- RXRB (Retinoic acid receptor RXR-beta): listed by MetaLinksDB; metabolite binding; score 310
- RXRG (Retinoic acid receptor RXR-gamma): listed by MetaLinksDB; metabolite binding; score 310
- THRA (Thyroid hormone receptor alpha): listed by MetaLinksDB; metabolite binding; score 310
- THRB (Thyroid hormone receptor beta): listed by MetaLinksDB; metabolite binding; score 310
- VDR (Vitamin D3 receptor): listed by MetaLinksDB; metabolite binding; score 310